Sotalol
Mustela, Comparative Toxicogenomics Database, MeSH D013015

Interactions in context:
- Sotalol inhibits the reaction [cyanopindolol binds to ADRB1 protein] (PMID 11815381)
